Protein complexes predicted from mass spectrometry experiments, hu.MAP 3.0, confidence level 2 of 6 (1 is the highest)
Organism: Homo sapiens

Complex 06909.1: GYG2, STBD1, PPP1R3D, PYGL, PYGB, AGL, GYS2, PPP1R3F, PPP1R3C
Complex 06910.1: ZBTB43, ZIC2, HOXC9, TTC23, RAI1, NAGK
Complex 06911.1: SYNJ1, AP1S1, AP1B1
Complex 06912.1: SP100, RILPL1, CMIP, GPR119
Complex 06913.1: LY6G6D, BTN1A1
Complex 06914.1: METTL13, INTS12, INTS4
Complex 06915.1: FAM20B, B3GAT2
Complex 06916.1: KIF1B, KIF1A, KIFBP, KIF13B, KIF15
Complex 06917.1: GIPC1, GIPC3, DOCK9
Complex 06918.1: AGBL5, IL20RA
Complex 06919.1: NHLRC2, ZDHHC16, PDXP
Complex 06920.1: DCK, ZNF503, PLEKHG2
Complex 06921.1: CACNA1H, TMEM175, TTYH1, DNAJC4, CCDC167, ATP11B
Complex 06922.1: MCM3, MCM5, GINS4, CLSPN
Complex 06923.1: SCGB2A2, NOMO2, B4GALNT3, BRINP3, ADAMTS17, NXPE3
Complex 06924.1: HYAL1, ACSL6
Complex 06925.1: AZU1, LRRC17
Complex 06926.1: ARPC4-TTLL3, INSL3
Complex 06927.1: ZNF84, TRIM28, ZNF124, ZNF674, KRABD4, KRABD5
Complex 06928.1: PRB1, TNFRSF19
Complex 06929.1: EIF1AY, BTF3, EIF1AX
Complex 06930.1: PRG2, PTGS1, PKD1, FOXF1, LRP8, B4GALNT3
Complex 06931.1: TMEM8B, WSCD1, TMEM132E, ADAMTS15, C1orf54
Complex 06932.1: CRYBG3, CEP57L1, CEP295
Complex 06933.1: RAB6A, RAB35
Complex 06934.1: TMEM101, GOLPH3, GMPPB
Complex 06935.1: MBLAC2, AGTRAP, PDPN, FLRT3
Complex 06936.1: DCUN1D2, ZC3HC1, DHRS1, RNF39
Complex 06937.1: DEGS1, HSD17B11, ARLN
Complex 06938.1: NOS1AP, NKAP, ZCCHC17
Complex 06939.1: BICDL2, SYNM, DES, SYNC
Complex 06940.1: ARVCF, CTNND1, CDH1, CDH2, APC, CTNNA2, CTNNA1, CTNNB1, ZFP82, CTNNBIP1, CDH10
Complex 06941.1: ATPAF1, TATDN1, MTG2
Complex 06942.1: EPOP, PHF1, EED, SUZ12, EZH2, SKIDA1, PHF19, MAMDC4, AEBP2, EZH1, JARID2, LCOR, MTF2
Complex 06943.1: SPIN3, YRDC, SPIN2B, SPINDOC, CGGBP1, SPIN1
Complex 06944.1: HOXC4, HOXB5, SRC, C12orf75
Complex 06945.1: EEF1B2, VARS1, EEF1D, CARS1
Complex 06946.1: GPM6A, STX1B, VSNL1
Complex 06947.1: ZC3H7A, BIRC7, BHMT2
Complex 06948.1: TLCD2, TSPAN1, TSPAN9
